# Zipalertinib (JAN/USAN/INN)
KEGG drug D13062

Properties
* Formula: C23H20N6O
* Exact mass: 396.1699
* Mol weight: 396.44

Efficacy
* Antineoplastic, Receptor tyrosine kinase inhibitor

Targets
* EGFR* [HSA_VAR:1956v2]

Pathways of the targets
* EGFR tyrosine kinase inhibitor resistance (hsa01521)
* MAPK signaling pathway (hsa04010)
* ErbB signaling pathway (hsa04012)
* Pathways in cancer (hsa05200)

Class
* Antineoplastic
* DG01918  Tyrosine kinase inhibitor
* DG01917  Receptor tyrosine kinase inhibitor
* DG03162  EGFR inhibitor

Classification
* Drug groups > Antineoplastic > DG01918  Tyrosine kinase inhibitor > DG01917  Receptor tyrosine kinase inhibitor > DG03162  EGFR inhibitor
* Target-based classification of drugs > Protein kinases > Receptor tyrosine kinases (RTK) > EGFR family > EGFR* [HSA_VAR:1956v2]

Cross-references
* CAS: 1661854-97-2
* PubChem: 505917335
